Pathway figure: Metabolic Engineering of Shikimic Acid Biosynthesis Pathway for the Production of Shikimic Acid and Its Branched Products in Microorganisms: Advances and Prospects
Paper: Metabolic Engineering of Shikimic Acid Biosynthesis Pathway for the Production of Shikimic Acid and Its Branched Products in Microorganisms: Advances and Prospects. Sijia Wu, et al. Molecules. 2022 Aug;27(15):4779. PMC9332510, F4

Caption: Metabolic pathways related to catechol biosynthesis in E. coli. Arrows with dashed lines indicate more than one enzymatic reaction. Abbreviations: ANT, anthranilate; AntAB, terminal oxygenase component; AntC, reductase component of anthranilate 1,2-dioxygenase; DAHP, 3-deoxy-d-arabino-heptulosonate-7-phosphate; DHQ, 3-dehydroquinicacid; DHS, 3-dehydroshikimicacid; E4P, erythrose-4-phosphate; PCA, protocatechuate; PEP, phosphoenolpyruvate; SA, shikimic acid; Genes and coded enzymes: aroB, DHQ synthase; aroD, DHQ dehydratase; aroE, shikimate dehydrogenase; aroF, DAHP synthase; aroGfbr, feedback inhibition resistant DAHP synthase; ECL, PCA decarboxylase; trpED, anthranilate synthase-phosphoribosyl transferase complex.
